Equation: all-trans-13,14-dihydroretinol + A = all-trans-retinol + AH2
Left side:
- all-trans-13,14-dihydroretinol: CHEBI:52075; formula C20H32O, charge 0; SMILES CC1=C(/C=C/C(C)=C/C=C/C(C)CCO)C(C)(C)CCC1
- A [hydrogen acceptor]: CHEBI:13193; formula R, charge 0; SMILES *
Right side:
- all-trans-retinol: CHEBI:17336; formula C20H30O, charge 0; SMILES CC1=C(/C=C/C(C)=C/C=C/C(C)=C/CO)C(C)(C)CCC1
- AH2 [hydrogen donor]: CHEBI:17499; formula H2R, charge 0; SMILES [H]*[H]
Reaction SMILES (left to right): CC1=C(/C=C/C(C)=C/C=C/C(C)CCO)C(C)(C)CCC1.*>>CC1=C(/C=C/C(C)=C/C=C/C(C)=C/CO)C(C)(C)CCC1.[H]*[H]
Status: approved, chemically balanced.

Enzymes curated in Swiss-Prot (5 proteins, 5 organisms):
- Danio rerio (Zebrafish) (Brachydanio rerio): retsat (Q5BLE8; experimental; PMID:17253779)
- Mus musculus (Mouse): Retsat (Q64FW2; experimental; PMID:15358783, PMID:17253779, PMID:19139408)
- Homo sapiens (Human): RETSAT (Q6NUM9; by similarity)
- Macaca fascicularis (Crab-eating macaque) (Cynomolgus monkey): RETSAT (Q64FG0; by similarity)
- Rattus norvegicus (Rat): Retsat (Q8VHE9; by similarity)

Literature: PMID:15358783

Enzyme classification: EC 1.3.99.23, all-trans-retinol 13,14-reductase
Gene Ontology function: GO:0051786 all-trans-retinol 13,14-reductase activity
Cross-references: MetaCyc 1.3.99.23-RXN; KEGG R07163
Rhea entry RHEA:19193.
